One subsystem of iEC55989_1330, a genome-scale metabolic model of Escherichia coli 55989: 8 reactions and 10 genes.

reaction | equation | compartment | EC | gene rule | PMID
Isocitrate lyase | Isocitrate -> Glyoxylate + Succinate | cytosol | 4.1.3.1 | aceA [EC55989_4500] | -
Malate synthase | Acetyl-CoA + Glyoxylate + H2O -> CoA + H+ + L-Malate | cytosol | 2.3.3.9 | aceB [EC55989_4499] or glcB [EC55989_3385] | -
Malic enzyme (NAD) | L-Malate + NAD+ -> CO2 + NADH + Pyruvate | cytosol | 1.1.1.38, 1.1.1.39 | sfcA [EC55989_1611] | -
Malic enzyme (NADP) | L-Malate + NADP+ -> CO2 + NADPH + Pyruvate | cytosol | 1.1.1.40 | maeB [EC55989_2743] | -
Inorganic diphosphatase | H2O + Diphosphate -> H+ + 2 Phosphate | cytosol | 3.6.1.1 | surE [EC55989_3016] or ppa [EC55989_4784] or ppx [EC55989_2787] | -
Inorganic triphosphatase | H2O + Inorganic triphosphate -> H+ + Phosphate + Diphosphate | cytosol | 3.6.1.25 | ppx [EC55989_2787] or surE [EC55989_3016] | -
Phosphoenolpyruvate carboxylase | CO2 + H2O + Phosphoenolpyruvate -> H+ + Oxaloacetate + Phosphate | cytosol | 4.1.1.31 | ppc [EC55989_4438] | -
Phosphoenolpyruvate carboxykinase | ATP + Oxaloacetate -> ADP + CO2 + Phosphoenolpyruvate | cytosol | 4.1.1.49 | pck [EC55989_3809] | -

Subsystem: Anaplerotic Reactions